Network: IAV PB1-F2/PB2 to RIG-I-like receptor signaling pathway
KEGG network element N00734, Homo sapiens
Type: Pathogen

Definition:
(PB1F2+CALCOCO2) -| (TBK1+IKBKE)

Steps:
1. (PB1F2+CALCOCO2) inhibits (TBK1+IKBKE).

Perturbants:
K19397 (PB1F2)  PB1F2; Influenza A virus protein PB1-F2

Genes:
CALCOCO2; calcium binding and coiled-coil domain 2 (GeneID 10241)
TBK1; TANK binding kinase 1 (GeneID 29110)
IKBKE; inhibitor of nuclear factor kappa B kinase subunit epsilon (GeneID 9641)

Network maps:
RLR signaling (nt06519)
Influenza A virus (IAV) (nt06170)

Pathways:
Influenza A (hsa05164)

Diseases:
Influenza (H00398)

References:
Kamal RP et al. Evolution and Virulence of Influenza A Virus Protein PB1-F2. Int J Mol Sci 19:E96 (2017) doi:10.3390/ijms19010096
Leymarie O et al. Influenza virus protein PB1-F2 interacts with CALCOCO2 (NDP52) to modulate innate immune response. J Gen Virol 98:1196-1208 (2017) doi:10.1099/jgv.0.000782
